Organism: Streptomyces avermitilis (strain ATCC 31267 / DSM 46492 / JCM 5070 / NBRC 14893 / NCIMB 12804 / NRRL 8165 / MA-4680)

Member: Peroxynitrite isomerase, gene SAV_1365, UniProt Q82ND8, EC 5.99.-.-
  peroxynitrite => nitrate [RHEA:63116]
  Cofactors: heme b
  Function: Heme-binding protein able to scavenge peroxynitrite and to protect free L-tyrosine against peroxynitrite-mediated nitration, by acting as a peroxynitrite isomerase that converts peroxynitrite to nitrate. Therefore, this protein likely plays a role in peroxynitrite sensing and in the detoxification of reactive nitrogen and oxygen species (RNS and ROS, respectively). Is able to bind nitric oxide (NO) in vitro, but may act as a sensor of peroxynitrite levels in vivo.
  Evidence for the pathway: by sequence model

Pathway: Nitrogen metabolism in Streptomyces avermitilis (strain ATCC 31267 / DSM 46492 / JCM 5070 / NBRC 14893 / NCIMB 12804 / NRRL 8165 / MA-4680).
